RHEA:16365: tannase

Enzyme classification: EC 3.1.1.20, tannase
Equation: digallate + H2O = 2 3,4,5-trihydroxybenzoate + H(+)
Left side:
- digallate: CHEBI:17866; formula C14H9O9, charge -1; SMILES O=C([O-])c1cc(O)c(O)c(OC(=O)c2cc(O)c(O)c(O)c2)c1
- H2O [water]: CHEBI:15377; formula H2O, charge 0; SMILES O
Right side:
- 2 x 3,4,5-trihydroxybenzoate [gallate]: CHEBI:16918; formula C7H5O5, charge -1; SMILES O=C([O-])c1cc(O)c(O)c(O)c1
- H(+) [hydron]: CHEBI:15378; formula H, charge 1; SMILES [H+]
Reaction SMILES (left to right): O=C([O-])C1=CC(O)=C(O)C(OC(=O)C2=CC(O)=C(O)C(O)=C2)=C1.[H]O[H]>>O=C([O-])C1=CC(O)=C(O)C(O)=C1.O=C([O-])C1=CC(O)=C(O)C(O)=C1.[H+]
Status: approved, chemically balanced.
Gene Ontology function: GO:0050318 tannase activity
Cross-references: MetaCyc TANNASE-RXN; KEGG R00053
Comment: Published in: "Structural characterization of thermostable, solvent tolerant, cytosafe tannase from Bacillus subtilis PAB2." Jana A., Maity C., Halder S.K., Das A., Pati B.R., Mondal K.C., Das Mohapatra P.K. Biochem. Eng. J. 77:161-170(2013)

Enzymes curated in Swiss-Prot (2 proteins, 2 organisms):
- Bacillus subtilis: Tannase (C0HJL9; experimental)
- Aspergillus oryzae (strain ATCC 42149 / RIB 40) (Yellow koji mold): AO090103000074, Tannase (P78581)
